RHEA:18385: acetone carboxylase

Enzyme classification: EC 6.4.1.6, acetone carboxylase
Equation: acetone + hydrogencarbonate + 2 ATP + 3 H2O = acetoacetate + 2 AMP + 4 phosphate + 4 H(+)
Left side:
- acetone: CHEBI:15347; formula C3H6O, charge 0; SMILES CC(C)=O
- hydrogencarbonate: CHEBI:17544; formula CHO3, charge -1; SMILES O=C([O-])O
- 2 x ATP [ATP(4−)]: CHEBI:30616; formula C10H12N5O13P3, charge -4; SMILES Nc1ncnc2c1ncn2[C@@H]1O[C@H](COP(=O)([O-])OP(=O)([O-])OP(=O)([O-])[O-])[C@@H](O)[C@H]1O
- 3 x H2O [water]: CHEBI:15377; formula H2O, charge 0; SMILES O
Right side:
- acetoacetate: CHEBI:13705; formula C4H5O3, charge -1; SMILES CC(=O)CC(=O)[O-]
- 2 x AMP [adenosine 5'-monophosphate(2−)]: CHEBI:456215; formula C10H12N5O7P, charge -2; SMILES Nc1ncnc2c1ncn2[C@@H]1O[C@H](COP(=O)([O-])[O-])[C@@H](O)[C@H]1O
- 4 x phosphate [hydrogenphosphate]: CHEBI:43474; formula HO4P, charge -2; SMILES O=P([O-])([O-])O
- 4 x H(+) [hydron]: CHEBI:15378; formula H, charge 1; SMILES [H+]
Reaction SMILES (left to right): CC(C)=O.O=C([O-])O.NC1=NC=NC2=C1N=CN2[C@@H]1O[C@H](COP(=O)([O-])OP(=O)([O-])OP(=O)([O-])[O-])[C@@H](O)[C@H]1O.NC1=NC=NC2=C1N=CN2[C@@H]1O[C@H](COP(=O)([O-])OP(=O)([O-])OP(=O)([O-])[O-])[C@@H](O)[C@H]1O.[H]O[H].[H]O[H].[H]O[H]>>CC(=O)CC(=O)[O-].NC1=NC=NC2=C1N=CN2[C@@H]1O[C@H](COP(=O)([O-])[O-])[C@@H](O)[C@H]1O.NC1=NC=NC2=C1N=CN2[C@@H]1O[C@H](COP(=O)([O-])[O-])[C@@H](O)[C@H]1O.O=P([O-])([O-])O.O=P([O-])([O-])O.O=P([O-])([O-])O.O=P([O-])([O-])O.[H+].[H+].[H+].[H+]
Status: approved, chemically balanced.
Gene Ontology function: GO:0018710 acetone carboxylase activity
Cross-references: MetaCyc 6.4.1.6-RXN; KEGG R05735

Enzymes curated in Swiss-Prot (3 proteins, 1 organisms):
- Xanthobacter versatilis: acxC, Acetone carboxylase gamma subunit (Q8RM02; experimental; PMID:9237998); acxB, Acetone carboxylase alpha subunit (Q8RM03; experimental; PMID:9237998); acxA, Acetone carboxylase beta subunit (Q8RM04; experimental; PMID:9237998)

Literature: PMID:9237998, PMID:22020645
